Tgoln1 (MGI:MGI:105080)
Organism: Mus musculus
Type: Gene Ontology causal activity model

Other statements:
- Tgoln1 (located in Golgi apparatus) [PMID 16204232]
- Tgoln1 (located in endosome) [PMID 26582200]
- Tgoln1 (located in trans-Golgi network) [GO_REF:0000008]